Succinic Acid
Pseudopleuronectes americanus, Comparative Toxicogenomics Database, MeSH D019802

Succinic Acid binds to protein:
- SLC13A3 (PMID 12397032)
